Category: Alanine, aspartate and glutamate metabolism
Organism: Homo sapiens
Source: KEGG-PC, pathway

Members (25):
ABAT, ADSL, ADSS2, AGXT, ALDH4A1, ALDH5A1, ASL, ASNS, ASPA, ASS1, CAD, CPS1, DDO, GFPT1, GLS, GLUD2, GLUL, GNPDA2, GOT2, GPT2, IL4I1, NIT2, PPAT, Q5VZ30, TAT